Type: synthetic organic

Targets:
phosphodiesterase 4D [PDE4D] (allosteric modulator, negative; pIC50 6.0; human; PMID 31013090)
phosphodiesterase 4D [PDE4D] (allosteric modulator, negative, selective; pIC50 8.1; human; PMID 31013090)
phosphodiesterase 4D [PDE4D] (allosteric modulator, negative; pIC50 6.9; human; PMID 31013090)

Ligand: zatolmilast